POU4F3 (POU class 4 homeobox 3)
Signalling relations curated in SPIKE. Organism: Homo sapiens.

Upstream: ATOH1 activates (+) POU4F3 by transcription regulation [Hertzano 2004, PMID 15254021]
Downstream: POU4F3 activates (+) BDNF by transcription regulation [Clough 2004, PMID 15465029]
Downstream: POU4F3 activates (+) GFI1 by transcription regulation [Hertzano 2004, PMID 15254021]
Downstream: POU4F3 activates (+) NTF3 by transcription regulation [Clough 2004, PMID 15465029]
Downstream: POU4F3 activates (+) LHX3 by transcription regulation [Hertzano 2007, PMID 17331196]
Interacts with: LHX3 (IP) [PMID 17331196]